Pathway figure: Contraction of smooth muscle cell: cellular pathway and the role of MYL9 and of other genes related to MMIHS
Paper: Homozygous deletion in MYL9 expands the molecular basis of megacystis–microcolon–intestinal hypoperistalsis syndrome. Carolina Araujo Moreno, et al. Eur J Hum Genet. 2018 May;26(5):669-675. PMC5945668, Fig. 3
Automatic matches of the figure's words to Homo sapiens gene names (unchecked): MYL9, RHO, AR

Caption: Contraction of smooth muscle cell: cellular pathway and the role of MYL9 and of other genes related to MMIHS. a Diagram illustrating some steps in the cellular pathway related to smooth muscle contraction. The phosphorylation of regulatory myosin light chain (rMLC) encoded by MYL9 is crucial to promote contraction and occurs at the end of this pathway (thick arrow). The increase in intracellular calcium concentration [Ca2+]i is an essential step to initiate the process, which is triggered by several factors (autonomic nervous system, hormones, local chemical, or mechanical stimulus). The [Ca2+]i increases due to two mechanisms: the influx of calcium ions (Ca2+) from extracellular to cytosol mediated by different channels (Ca2+ voltage-dependent and nonselective cation channels) and by the release of this ion from sarcoplasmatic reticulum (SR) through a G-protein- (G) mediated cascade. The binding of agonists to the G-protein-coupled receptor increases the phospholipase C (PLC) activity via G-protein leading to the production of inositol 1,4,5-triphophate (IP3) and diacylglycerol (DAG) from membrane phospholipids—phosphatidylinositol 4,5-biphosphate (PIP2). Protein G also activates the Rho pathway. IP3 binds to a specific receptor (IP3R) on SR causing the release of Ca2+ to the cytosol. The activation of the ryanodine receptor (RyR) on SR also contributes to the release of Ca2+ to the cytosol and both, IPR3 and RyR, are activated by increased [Ca2+]i (not shown). The intracellular Ca2+ (four molecules) binds to calmodulin (CaM) and this complex activates the myosin light chain kinase (MLCK). Activated MLCK phosphorylates the rMLC of myosin class II (also composed by myosin heavy chain—MHC and essential myosin light chain—eMLC), allowing actin–myosin binding and generating the force necessary to contract the cell. Dephosphorylation of rMLC occurs by the action of the myosin light chain phosphatase (MLCP), inducing the relaxation. MLCP is inactivated via phosphorylation mediated by kinases (PKC, RhoK, and ZIPK—activated by DAG and Rho G pathway) and activated by the cyclic nucleotide-dependent pathway. The increase in [Ca2+]i also stimulates the contraction by the pathway related to caldesmon, an actin-binding protein (not shown). b The presumed effect in smooth muscle contraction due to deletion in MYL9: the disruption of rMLC caused by deletion impairs the phosphorylation mediated by MLCK, leading to reduced or absent contraction. c The genes and the respective contractile filaments and inheritance patterns related to MMIHS—ACTG2 filamentous actin (F-actin), gamma-2 isoform, MYH11 myosin heavy chain (MHC) 11, MYLK myosin light chain kinase (MLCK), MYL9 regulatory myosin light chain (rMLC), LMOD1 leiomodin 1, an actin-binding protein. *eMLC encoded by MYL6 gene, not related to MMIHS until now, AD autosomal dominant inheritance, AR autosomal recessive inheritance. The information regarding smooth muscle contraction was based on different references [, –]
